MNXR147523: Steryl-ester acylhydrolase

Reaction: 3beta-Hydroxysterol (MNXM729150) + Carboxylic acid (MNXM739620) = Steryl ester (MNXM738602) + H2O (WATER)
Not balanced or not checked.
Compounds:
- 3beta-Hydroxysterol (MNXM729150; seedM:cpd01808), C17H28O, charge 0, SMILES O[C@H]1CCC2C(CCC3C4CCCC4CCC23)C1
- Carboxylic acid (MNXM739620; seedM:cpd00049), CHO2*, charge 0, SMILES [*]C(=O)O[H]
- Steryl ester (MNXM738602; seedM:cpd11979), C18H27O2*, charge 0, SMILES [*]C(=O)OC1CCC2C(CCC3C4CCCC4CCC23)C1
- H2O (WATER; mnx:WATER), H2O, charge 0, SMILES [H]O[H]
EC numbers: 3.1.1.13 (sterol esterase)

The same reaction in each source database:
- ModelSEED rxn06099 (Steryl-ester acylhydrolase; R02115): H2O + Steryl ester = Carboxylic acid + H+ + Sterol
